Lipoprotein biosynthesis (diacylglyceryl transfer) in Agrobacterium fabrum (strain C58 / ATCC 33970) (Agrobacterium tumefaciens (strain C58))

Class: Protein modification

Member: Phosphatidylglycerol--prolipoprotein diacylglyceryl transferase, gene lgt (Atu2213), UniProt Q8UDB4, EC 2.5.1.145
  L-cysteinyl-[prolipoprotein] + a 1,2-diacyl-sn-glycero-3-phospho-(1'-sn-glycerol) = an S-1,2-diacyl-sn-glyceryl-L-cysteinyl-[prolipoprotein] + sn-glycerol 1-phosphate + H(+) [RHEA:56712]
  Location: Cell inner membrane; Multi-pass membrane protein
  Evidence for the pathway: by sequence model
